Organism: Oleidesulfovibrio alaskensis (strain ATCC BAA-1058 / DSM 17464 / G20) (Desulfovibrio alaskensis)

Member: Bifunctional protein GlmU, gene glmU (Dde_0981), UniProt Q313W4, EC 2.7.7.23, 2.3.1.157
  alpha-D-glucosamine 1-phosphate + acetyl-CoA = N-acetyl-alpha-D-glucosamine 1-phosphate + CoA + H(+) [RHEA:13725]
  N-acetyl-alpha-D-glucosamine 1-phosphate + UTP + H(+) = UDP-N-acetyl-alpha-D-glucosamine + diphosphate [RHEA:13509]
  Cofactors: Mg(2+)
  Location: Cytoplasm
  Evidence for the pathway: by sequence model
Member: UDP-3-O-acylglucosamine N-acyltransferase, gene lpxD (Dde_1372), UniProt Q312H3, EC 2.3.1.191
  a UDP-3-O-[(3R)-3-hydroxyacyl]-alpha-D-glucosamine + a (3R)-hydroxyacyl-[ACP] = a UDP-2-N,3-O-bis[(3R)-3-hydroxyacyl]-alpha-D-glucosamine + holo-[ACP] + H(+) [RHEA:53836]
  Evidence for the pathway: by sequence model

Pathway: LPS lipid A biosynthesis (bacterial outer membrane biogenesis) in Oleidesulfovibrio alaskensis (strain ATCC BAA-1058 / DSM 17464 / G20) (Desulfovibrio alaskensis).
